YWHAE (Homo sapiens): relations recorded in Comparative Toxicogenomics Database
Pathway Commons computed the links between genes from records about chemicals. Many just mean that two genes share a chemical or a treatment in the cited papers.

YWHAE has its expression controlled by FGF2 [PMID 37664457]; NOG [PMID 27188386]; PPARD [PMID 17409426]; PTGS2 [PMID 17409426].
YWHAE has its state changed by AQP7 [PMID 11972053, 32406909]; AQP9 [PMID 11972053, 19341753, 32406909]; AS3MT [PMID 28537708, 32406909]; CTSL [PMID 23968587, 32406909]; FLOT1 [PMID 22669515, 25895662]; FLOT2 [PMID 22669515, 25895662]; GSTO1 [PMID 16930657, 32406909]; OGA; PNP [PMID 12928150, 19248796, 32406909]; SLCO1B1 [PMID 16479312, 32406909].
YWHAE is affected by 17beta-estradiol [PMID 19167446]; 2,2',4,4'-Tetrabromodiphenyl ether [PMID 23146750]; 4,4'-sulfonyldiphenol [PMID 34186270]; 5-fluorouracil [PMID 16709241]; Arsenic [PMID 19818359]; Bisphenol B [PMID 34186270]; CGP 52608 [PMID 28238834]; Copper [PMID 30911355]; Delta(9)-tetrahydrocannabinol [PMID 26504004, 29691375]; Enterolactone [PMID 19167446]; FR900359 [PMID 37730182]; Nor-9-carboxy-delta9-THC [PMID 30521419]; Resveratrol [PMID 12569576, 19167446]; Selenium [PMID 19244175]; Vitamin E [PMID 19244175]; Zinc deficiency [PMID 18356318]; acetylsalicylic acid [PMID 18678619]; aristolochic acid A [PMID 33212167]; arsenite(3-) [PMID 32406909]; atrazine [PMID 22378314]; benzo[a]pyrene diol epoxide I [PMID 20018196]; beta-naphthoflavone [PMID 32858204]; bisphenol A [PMID 20219716, 28273538, 29275510, 33221593, 33670352, 34186270 and 2 more]; bisphenol F [PMID 34186270]; bortezomib [PMID 20977926].
YWHAE is affected by cadmium dichloride [PMID 26472689]; caffeine [PMID 31195006, 35688186]; chelator [PMID 30911355]; cobalt dichloride [PMID 19376846]; cocaine [PMID 20948987]; coumestrol [PMID 19167446]; curcumin [PMID 19294764]; diazinon [PMID 22964155]; dorsomorphin [PMID 27188386]; doxorubicin [PMID 29803840]; endosulfan [PMID 30090376]; enzyme inhibitor [PMID 23301498]; ethyl methanesulfonate [PMID 23649840]; formaldehyde [PMID 23649840]; genistein [PMID 22228119, 32186404]; hydrogen peroxide [PMID 21400612]; indometacin [PMID 17409426, 18678619]; ivermectin [PMID 32959892]; methyl methanesulfonate [PMID 23649840]; nickel sulfate [PMID 18651567]; phenethyl isothiocyanate; phenylmercury acetate [PMID 27188386]; quartz [PMID 27917503]; retinoid [PMID 28886987]; sarin [PMID 19522546].
YWHAE is affected by silicon dioxide [PMID 25895662, 27917503]; sulforaphane; sulindac sulfide [PMID 17409426, 18678619]; sulindac sulfone [PMID 17409426]; thapsigargin [PMID 21692457, 35544339]; titanium dioxide [PMID 21439344]; tunicamycin [PMID 22378314]; valproic acid [PMID 23179753]; vorinostat [PMID 20543569].
YWHAE is in a complex with BAD [PMID 17604717]; G3BP1 [PMID 17620012]; RORA.